Relations of Homo sapiens CLRN2 in Comparative Toxicogenomics Database, through Pathway Commons

CLRN2 is affected by Aflatoxin B2 alpha [PMID 30157460]; benzo[a]pyrene [PMID 27901495]; benzo[e]pyrene [PMID 30157460]; methapyrilene [PMID 30157460]; valproic acid [PMID 29154799].